EEF1A lysine methyltransferase 2
KEGG ortholog K22856
Symbol: EEF1AKMT2, EFM4, METTL10
EC: 2.1.1.-

## Functional classification
- KEGG Orthology (KO) > Brite Hierarchies > Protein families: genetic information processing > Translation factors
- Translation factors > Eukaryotic type > Elongation factors > Elongation associated factors

## Genes in model organisms
- Homo sapiens (human): EEF1AKMT2
- Mus musculus (house mouse): Eef1akmt2
- Drosophila melanogaster (fruit fly): CG9643
- Caenorhabditis elegans (nematode): F29B9.1
- Saccharomyces cerevisiae (budding yeast): EFM4
- Arabidopsis thaliana (thale cress): AR401
- Rattus norvegicus (rat): Eef1akmt2
- Danio rerio (zebrafish): eef1akmt2
- Schizosaccharomyces pombe (fission yeast): efm4
- Oryza sativa japonica (Japanese rice): 4324111, 4326040

## Cross-references
- COG: COG0500

## References
- Shimazu T et al. Selenium-based S-adenosylmethionine analog reveals the mammalian seven-beta-strand methyltransferase METTL10 to be an EF1A1 lysine methyltransferase. PLoS One 9:e105394 (2014) PMID:25144183
